Reaction: reduced [NADPH--hemoprotein reductase] (MNXM1090405) + O2 (MNXM735438) + 2-phenylacetate (MNXM737265) = oxidized [NADPH--hemoprotein reductase] (MNXM1090406) + (2-hydroxyphenyl)acetate (MNXM2160) + H2O (WATER)
Not balanced or not checked.
Compounds:
- reduced [NADPH--hemoprotein reductase] (MNXM1090405; rheaG:11964)
- O2 (MNXM735438; chebi:15379), O2, charge 0, SMILES O=O
- 2-phenylacetate (MNXM737265; chebi:18401), C8H7O2, charge -1, SMILES O=C([O-])CC1=CC=CC=C1
- oxidized [NADPH--hemoprotein reductase] (MNXM1090406; rheaG:11965)
- (2-hydroxyphenyl)acetate (MNXM2160; chebi:62423), C8H7O3, charge -1, SMILES O=C([O-])CC1=CC=CC=C1O
- H2O (WATER; mnx:WATER), H2O, charge 0, SMILES [H]O[H]

The same reaction in each source database:
- Rhea: 2-phenylacetate + reduced [NADPH--hemoprotein reductase] + O2 = (2-hydroxyphenyl)acetate + oxidized [NADPH--hemoprotein reductase] + H2O + H(+)

Names: phenylacetate 2-hydroxylase
EC numbers: 1.14.14.54 (phenylacetate 2-hydroxylase)
Source identifiers: Rhea 53392
MetaNetX MNXR170051
